acetaldehyde oxime
Homo sapiens, Comparative Toxicogenomics Database, MeSH C023728

Interactions in context:
- acetaldehyde oxime inhibits the reaction [tabun results in decreased activity of ACHE protein] (PMID 22960624)
